Network analysis using the Ingenuity®Pathway Analysis (IPA®) software program
Development of a Gene-Based Prediction Model for Recurrence of Colorectal Cancer Using an Ensemble Learning Algorithm. Han-Ching Chan, et al. Front Oncol. 2021;11:631056. PMC7938710, Figure 3

Network analysis using the Ingenuity®Pathway Analysis (IPA®) software program. The red colored the genes which are in the list of our differentially expressed genes, and white colored the putative genes based on IPA database.

Automatic matches of the figure's words to Homo sapiens gene names (unchecked): ALDOB, ADGRF5, ADGRE2, CASP9, DRD2, DTYMK, ERAP2, TSG101, SSTR4, SLC10A1, FGD2, RSPH6A, GALR3, GPR12, GPR137, GPR143, GPR55, NCOA7, UNK
